Pathway figure: Schematic diagram depicting the potential molecular mechanisms underlying Se deficiency-mediated inflammatory injury in the broiler bursa of Fabricius via activation of the TLR/MyD88/NFKB signaling pathway
Paper: Selenium Deficiency Causes Inflammatory Injury in the Bursa of Fabricius of Broiler Chickens by Activating the Toll-like Receptor Signaling Pathway. Yu Bai, et al. Biol Trace Elem Res. 2021 Mar 25 :1-10. PMC7993907, Fig. 6
Candidate Homo sapiens genes, from OCR of the figure and alias matching: TLR1, TLR3, TLR4, TLR5, TLR6, TLR8, TLR9, TLR2, TLR7, TLR10, MYD88, NFKB1, NFKB2, REL, RELA, RELB

Caption: A schematic diagram depicting the potential molecular mechanisms underlying Se deficiency-mediated inflammatory injury in the broiler bursa of Fabricius via activation of the TLR/MyD88/NF-κB signaling pathway. Se, selenium. TLR, Toll-like receptor. TRIF, toll-interleukin-1 receptor domain-containing adapter-inducing interferon-β. MyD88, myeloid differential protein-88. NF-κB, nuclear factor-κB
